Automatic matches of the figure's words to Homo sapiens gene names (unchecked): CD4, TWIST1, EGFR, STAT3, HGF, CCL2, CXCR1, CXCR2, CCR2, CXCR4

Caption: TNF-α/TNFR2-mediated invasion and metastasis in BC TME. TNFR2 signals can stimulate various proteins and signaling pathways, supporting almost all aspects of BC cell invasion and metastasis. For tumor cells to move from the primary tumor site by undergoing intravasation first and then extravasation, several enzymes, such as MMPs, must degrade the ECM. Many signaling pathways, in addition to several cytokines, chemokines, chemokine receptors, and growth factors, control the endothelial junctional proteins to induce membrane permeability. These events facilitate the movement of tumor cells, proliferation, vascularization, migration, and metastasis of BC to generate new tumors at distant sites and organs. c-DC1, type 1 conventional DCs; BC, breast cancer; BCSCs, breast cancer stem cells; MDSCs, myeloid-derived suppressor cells; T-regs, T regulatory cells; B-regs, B regulatory cells, CAFs, cancer associated fibroblast; EPCs, endothelial; MSCs, mesenchymal stem cells; TME, tumor microenvironment; ECM, extracellular matrix; MMPs, matrix metalloproteinases; iNOS, inducible nitric oxide synthase; NO, nitric oxide; TNF-α, membrane-bound tumor necrosis factor; TNFR2, tumor necrosis factor receptor type two; IL-1β, interleukin 1 beta; IL-6, interleukin 6; IL-8, interleukin 8; HIF-1α, hypoxia inducible factor 1 alpha; VEGF, vascular endothelial growth factor; pDGF, platelet-derived growth factor; IGF, insulin-like growth factor; FGF, fibroblast growth factor; HGF; CSF-1, colony stimulating factor 1; TGF-β, transforming-growth factor β; uPA, urokinase-type plasminogen; TWIST1, twist related protein-1; CCL-2, chemokine (C–C) motif ligand 2; CXCR1, C-X-C chemokine receptor 1; CXCR2, C-X-C chemokine receptor 2; CXCR-4, C-X-C chemokine receptor 4; CXCR7, C-X-C chemokine receptor 7; CCR2, C–C chemokine receptor type 2; CXCL-1, C-X-C motif chemokine ligand 1; CXCL-2, C-X-C motif chemokine ligand 2; CXCL-5, C-X-C motif chemokine ligand 5; CXCL-12, C-X-C motif chemokine ligand 12
Paper: Understanding the role of TNFR2 signaling in the tumor microenvironment of breast cancer. Ali Mussa, et al. J Exp Clin Cancer Res. 2024;43(NA). PMC11603874, F6
Pathway figure: TNFA/TNFR2-mediated invasion and metastasis in BC TME
